EC 2.4.1.187: N-acetylglucosaminyldiphosphoundecaprenol N-acetyl-beta-D-mannosaminyltransferase (BRENDA)
Reaction: UDP-N-acetyl-alpha-D-mannosamine + N-acetyl-D-glucosaminyl-diphospho-ditrans,octacis-undecaprenol = UDP + N-acetyl-beta-D-mannosaminyl-(1->4)-N-acetyl-D-glucosaminyl-diphospho-ditrans,octacis-undecaprenol
Class: Transferases > Glycosyltransferases > Hexosyltransferases
Synonyms: acetylmannosaminyltransferase, uridine diphosphoacetyl-mannosamineacetylglucosaminylpyrophosphorylundecaprenol, N-acetylmannosamine transferase, N-acetylmannosaminyltransferase, TagA, TarA, UDP-N-acetylmannosamine:N-acetylglucosaminyl diphosphorylundecaprenol N-acetylmannosaminyltransferase
BRENDA pathways: teichoic acid biosynthesis
MetaCyc pathways: Salmonella enterica serotype O:54 O antigen biosynthesis; poly(3-O-beta-D-glucopyranosyl-N-acetylgalactosamine 1-phosphate) wall teichoic acid biosynthesis; poly(glycerol phosphate) wall teichoic acid biosynthesis; poly(ribitol phosphate) wall teichoic acid biosynthesis I (B. subtilis); poly(ribitol phosphate) wall teichoic acid biosynthesis II (S. aureus)

Murazumi, N.; Kumita, K.; Araki, Y.; Ito, E. Partial purification and properties of UDP-N-acetylmannosamine:N-acetylglucosaminyl pyrophosphorylundecaprenol N-acetylmannosaminyltransferase from Bacillus subtilis (1988), J. Biochem., 104, 980-984.
Organisms: Bacillus subtilis, Bacillus subtilis AHU 1035
Protein: AHU 1035 [Bacillus subtilis, Bacillus subtilis AHU 1035]
Natural substrates and products: involved in the biosynthesis of teichoic acid linkage units in bacterial cell walls [Bacillus subtilis, Bacillus subtilis AHU 1035]; UDP-N-acetylmannosamine + N-acetylglucosaminyl diphosphoryl-undecaprenol -> UDP + N-acetyl-beta-D-mannosaminyl-1,4-N-acetyl-D-glucosaminyldiphosphoundecaprenol [Bacillus subtilis, Bacillus subtilis AHU 1035]
Metals and ions: (NH4)2SO4 (0.3-0.5 M: stimulation) [Bacillus subtilis]; KCl (0.3 M: stimulation) [Bacillus subtilis]; MgCl2 (10 mM, highest stimulatory effect) [Bacillus subtilis]; NaCl (0.3-0.5 M: stimulation) [Bacillus subtilis]; NH4Cl (0.3-0.5 M: stimulation) [Bacillus subtilis]
Activators (+): glycerol (25%: twofold increase of activity) [Bacillus subtilis]; Nonidet P-40 (0.1%: small stimulatory effect) [Bacillus subtilis]
Inhibitors (-): Triton X-100 (strong) [Bacillus subtilis]; UDP (2 mM, strong) [Bacillus subtilis]; UMP (weak) [Bacillus subtilis]
KM: 0.0044 mM for UDP-N-acetylmannosamine [Bacillus subtilis]
Specific activity: 0.0000022 µmol/min/mg [Bacillus subtilis]
pH optimum: 7.3 [Bacillus subtilis]
pH range: 6-9 (40% of maximal activity at pH 6, 45% of maximal activity at pH 9) [Bacillus subtilis]
Temperature optimum: 25 °C (assay at) [Bacillus subtilis]
Stability: glycerol, 25%, stabilizes [Bacillus subtilis]; Nonidet P-40, 0.1-0.2%, stabilizes [Bacillus subtilis]
Storage: -18°C, several months, no significant loss of activity [Bacillus subtilis]
Purification: partial [Bacillus subtilis]

Zhang, Y.; Ginsberg, C.; Yuan, Y.; Walker, S. Acceptor substrate selectivity and kinetic mechanism of Bacillus subtilis TagA (2006), Biochemistry, 45, 10895-10904.
Organisms: Bacillus subtilis
Reaction and mechanism: UDP-N-acetyl-alpha-D-mannosamine + N-acetyl-alpha-D-glucosaminyl-diphospho-ditrans,octacis-undecaprenol = UDP + N-acetyl-beta-D-mannosaminyl-(1->4)-N-acetyl-alpha-D-glucosaminyl-diphospho-ditrans,octacis-undecaprenol (the enzyme utilize a sequential mechanism in which both substrates bind prior to product release. The mechanism is not a rapid equilibrium ordered mechanism.)
Substrates and products: UDP-N-acetyl-alpha-D-mannosamine + 2-(acetylamino)-2-deoxy-1-O-(hydroxy[[hydroxy(tridecyloxy)phosphoryl]oxy]phosphoryl)-alpha-D-glucopyranose -> ?; UDP-N-acetyl-alpha-D-mannosamine + 2-(acetylamino)-2-deoxy-1-O-[hydroxy[(hydroxy[[(2E,6E,10E)-3,7,11,15-tetramethylhexadeca-2,6,10,14-tetraen-1-yl]oxy]phosphoryl)oxy]phosphoryl]-alpha-D-glucopyranose -> ?; UDP-N-acetyl-alpha-D-mannosamine + 2-(acetylamino)-2-deoxy-1-O-[hydroxy[(hydroxy[[(2Z,6Z)-3,7,11-trimethyldodeca-2,6,10-trien-1-yl]oxy]phosphoryl)oxy]phosphoryl]-alpha-D-glucopyranose -> ?; UDP-N-acetyl-alpha-D-mannosamine + 2-(acetylamino)-2-deoxy-1-O-[hydroxy[(hydroxy[[(2Z,6Z,10Z)-3,7,11,15-tetramethylhexadeca-2,6,10,14-tetraen-1-yl]oxy]phosphoryl)oxy]phosphoryl]-alpha-D-glucopyranose -> ?; UDP-N-acetyl-alpha-D-mannosamine + 2-(acetylamino)-2-deoxy-1-O-[[[[[(2Z)-3,7-dimethylocta-2,6-dien-1-yl]oxy](hydroxy)phosphoryl]oxy](hydroxy)phosphoryl]-alpha-D-glucopyranose -> ?; UDP-N-acetyl-alpha-D-mannosamine + 2-deoxy-1-O-[hydroxy[(hydroxy[[(2Z,6Z)-3,7,11-trimethyldodeca-2,6,10-trien-1-yl]oxy]phosphoryl)oxy]phosphoryl]-alpha-D-glucopyranose -> ?
Metals and ions: activity does not improve with the addition of Mg2+ at concentrations up to 30 mM; activity does not improve with the addition of Mn2+ at concentrations up to 30 mM; NaCl (the enzymatic activity is sensitive to NaCl concentration, with the highest activity at 250 mM)
Inhibitors (-): 2-(acetylamino)-4-O-[2-(acetylamino)-2-deoxy-beta-D-mannopyranosyl]-2-deoxy-1-O-[hydroxy[(hydroxy[[(2Z,6Z,10Z)-3,7,11,15-tetramethylhexadeca-2,6,10,14-tetraen-1-yl]oxy]phosphoryl)oxy]phosphoryl]-alpha-D-glucopyranose (is an I-parabolic, S-parabolic noncompetitive inhibitor with respect ro UDP-ManNAc and an I-linear, S-parabolic noncompetitive inhibitor with respect to the acceptor 3 at nonsaturating levels); activity does not decrease with the addition of EDTA
KM: 0.022 mM for 2-(acetylamino)-2-deoxy-1-O-[hydroxy[(hydroxy[[(2Z,6Z)-3,7,11-trimethyldodeca-2,6,10-trien-1-yl]oxy]phosphoryl)oxy]phosphoryl]-alpha-D-glucopyranose (apparent Km at 600 microM UDP-ManNAc); 0.03 mM for 2-(acetylamino)-2-deoxy-1-O-[hydroxy[(hydroxy[[(2E,6E,10E)-3,7,11,15-tetramethylhexadeca-2,6,10,14-tetraen-1-yl]oxy]phosphoryl)oxy]phosphoryl]-alpha-D-glucopyranose (apparent Km at 600 microM UDP-ManNAc); 0.035 mM for 2-(acetylamino)-2-deoxy-1-O-[hydroxy[(hydroxy[[(2Z,6Z,10Z)-3,7,11,15-tetramethylhexadeca-2,6,10,14-tetraen-1-yl]oxy]phosphoryl)oxy]phosphoryl]-alpha-D-glucopyranose (apparent Km at 600 microM UDP-ManNAc); 0.193 mM for 2-(acetylamino)-2-deoxy-1-O-(hydroxy[[hydroxy(tridecyloxy)phosphoryl]oxy]phosphoryl)-alpha-D-glucopyranose (apparent Km at 600 microM UDP-ManNAc); 0.258 mM for 2-(acetylamino)-2-deoxy-1-O-[[[[[(2Z)-3,7-dimethylocta-2,6-dien-1-yl]oxy](hydroxy)phosphoryl]oxy](hydroxy)phosphoryl]-alpha-D-glucopyranose (apparent Km at 600 microM UDP-ManNAc)
kcat: 0.04-1.97 s-1 for 2-(acetylamino)-2-deoxy-1-O-(hydroxy[[hydroxy(tridecyloxy)phosphoryl]oxy]phosphoryl)-alpha-D-glucopyranose (apparent Kcat at 600 microM UDP-ManNAc); 0.04-1.97 s-1 for 2-(acetylamino)-2-deoxy-1-O-[hydroxy[(hydroxy[[(2Z,6Z,10Z)-3,7,11,15-tetramethylhexadeca-2,6,10,14-tetraen-1-yl]oxy]phosphoryl)oxy]phosphoryl]-alpha-D-glucopyranose (apparent Kcat at 600 microM UDP-ManNAc); 0.52 s-1 for 2-(acetylamino)-2-deoxy-1-O-[hydroxy[(hydroxy[[(2Z,6Z)-3,7,11-trimethyldodeca-2,6,10-trien-1-yl]oxy]phosphoryl)oxy]phosphoryl]-alpha-D-glucopyranose (apparent Kcat at 600 microM UDP-ManNAc); 0.866 s-1 for 2-(acetylamino)-2-deoxy-1-O-[[[[[(2Z)-3,7-dimethylocta-2,6-dien-1-yl]oxy](hydroxy)phosphoryl]oxy](hydroxy)phosphoryl]-alpha-D-glucopyranose (apparent Kcat at 600 microM UDP-ManNAc); 6.08 s-1 for 2-(acetylamino)-2-deoxy-1-O-[[[[[(2Z)-3,7-dimethylocta-2,6-dien-1-yl]oxy](hydroxy)phosphoryl]oxy](hydroxy)phosphoryl]-alpha-D-glucopyranose (apparent Kcat at 600 microM UDP-ManNAc); 8.617 s-1 for 2-(acetylamino)-2-deoxy-1-O-[hydroxy[(hydroxy[[(2Z,6Z,10Z)-3,7,11,15-tetramethylhexadeca-2,6,10,14-tetraen-1-yl]oxy]phosphoryl)oxy]phosphoryl]-alpha-D-glucopyranose (apparent Kcat at 600 microM UDP-ManNAc); 9.183 s-1 for 2-(acetylamino)-2-deoxy-1-O-(hydroxy[[hydroxy(tridecyloxy)phosphoryl]oxy]phosphoryl)-alpha-D-glucopyranose (apparent Kcat at 600 microM UDP-ManNAc); 10.25 s-1 for 2-(acetylamino)-2-deoxy-1-O-[hydroxy[(hydroxy[[(2E,6E,10E)-3,7,11,15-tetramethylhexadeca-2,6,10,14-tetraen-1-yl]oxy]phosphoryl)oxy]phosphoryl]-alpha-D-glucopyranose (apparent Kcat at 600 microM UDP-ManNAc); 13.92 s-1 for 2-(acetylamino)-2-deoxy-1-O-[hydroxy[(hydroxy[[(2Z,6Z)-3,7,11-trimethyldodeca-2,6,10-trien-1-yl]oxy]phosphoryl)oxy]phosphoryl]-alpha-D-glucopyranose (apparent Kcat at 600 microM UDP-ManNAc)
pH optimum: 7.8 (TagA shows optimal acitvity at pH 7.8 in Bis-Tris propane buffer. Tested at room temperatur)
Names used: TagA

D‘Elia, M.A.; Henderson, J.A.; Beveridge, T.J.; Heinrichs, D.E.; Brown, E.D. The N-acetylmannosamine transferase catalyzes the first committed step of teichoic acid assembly in Bacillus subtilis and Staphylococcus aureus (2009), J. Bacteriol., 191, 4030-4034.
Organisms: Bacillus subtilis, Staphylococcus aureus
Natural substrates and products: UDP-N-acetylmannosamine + N-acetylglucosaminyl diphosphoryl-undecaprenol -> UDP + N-acetyl-beta-D-mannosaminyl-1,4-N-acetyl-D-glucosaminyldiphosphoundecaprenol [Staphylococcus aureus, Bacillus subtilis]
Function: metabolism (N-acetylmannosamine transferase catalyzes the first committed step of teichoic acid assembly) [Staphylococcus aureus, Bacillus subtilis]; physiological function (the tagA gene is dispensable for in vitro growth) [Bacillus subtilis]; physiological function (the tarA gene is dispensable for in vitro growth) [Staphylococcus aureus]
Names used: N-acetylmannosamine transferase [Staphylococcus aureus, Bacillus subtilis]; TagA [Bacillus subtilis]; TarA [Staphylococcus aureus]